Pathway figure: Core analysis of genes differentially regulated by SP-D nitrosylation
Paper: Surfactant protein-D modulation of pulmonary macrophage phenotype is controlled by S-nitrosylation. Chang-Jiang Guo, et al. Am J Physiol Lung Cell Mol Physiol. 2019 Nov 1;317(5):L539-L549. PMC6957369, F3
Automatic matches of the figure's words to Homo sapiens gene names (unchecked): FASLG, VCAM1, IL2RA, CCL20, SELP, FAS, MMP10, GADD45A, SELE, MMP7, NOS2, CXCL2, PTGS2, IRF1, CD40LG, IL1A, MYD88, IL1B, TNF
Automatic matches of the figure's words to Mus musculus gene names (unchecked): Vcam1, Il2ra, Ccl20, Selp, Fas, Mmp10, Gadd45a, Sele, Mmp7, Nos2, Cxcl2, Ptgs2, Irf1, Cd40lg, Il1a, Myd88, Il1b, Rela, Tnf

Caption: Core analysis of genes differentially regulated by SP-D nitrosylation. Network of genes differentially regulated in RAW cells exposed to SNO-SP-D OE-BAL (A) or SNO-SP-D OE-BAL + LPS (B) and involved in inflammation of organ pathway. Solid lines indicate direct regulation while dashed lines indicate indirect regulation. Green indicates downregulation, red indicates upregulation (fold change > 2). C: expanded list of upstream regulators and diseases or functions significantly enriched among differentially expressed genes in data set. Selected upstream regulators were among the most significantly enriched in data set. Diseases or functions were limited to those including at least 11 molecules in data set and relevant to inflammatory signaling. BAL, bronchoalveolar lavage fluid; CCL2, chemokine (C-C motif) ligand 2; CCL20, chemokine (C-C motif) ligand 20; CXCL9 chemokine (C-X-C motif) ligand 9; FASLG, Fas ligand G; GADD45A, growth arrest and DNA damage-inducible 45α; IRF1, interferon regulatory factor 1; MMP7, matrix metalloproteinase 7; MMP10, matrix metalloproteinase 10; N/A, not significantly represented within data set; Nos2, nitric oxide synthase 2; OE, overexpressing; PTGS2, prostaglandin-endoperoxide synthase 2; SELP, selectin, platelet; SNO, S-nitrosothiol; SP-D, surfactant protein-D; VCAM1, vascular cell adhesion molecule 1.
